IGLV2-11: pathway-derived functional interactions
Reactome functional interaction network. Organism: Homo sapiens.

- IGLV2-11 acts on [catalysis, same complex, shared input] VAV2, VAV3.
- IGLV2-11 acts on [catalysis] C2, C4A, C4B, GAB2, GRAP2, ITK, LAT, LAT2, LCP2, PRKCQ, RAC1, SHC1, TEC.
- IGLV2-11 acts on and is acted on by [activation, catalysis, same complex, shared input] C1QA, C1QB, C1QC.
- IGLV2-11 acts on and is acted on by [catalysis, same complex, shared input] BLNK, BTK, CD247, CD3G, CD79A, CD79B, FCGR1A, FCGR2A, FCGR3A, GRB2, IGHD, IGHG1, IGHG2, IGHG3, IGHG4, IGHM, IGHV, IGHV1-2, IGHV1-46, IGHV1-69, IGHV2-5, IGHV2-70, IGHV3-11, IGHV3-13, IGHV3-23, IGHV3-30, IGHV3-33, IGHV3-48, IGHV3-53, IGHV3-7, IGHV3-9, IGHV4-34, IGHV4-39, IGHV4-59, IGHV7-81, IGLC1, IGLC2, IGLC3, IGLC6, IGLC7, NCK1, PLCG1, PLCG2, SH3KBP1, SOS1, VAV1.
- IGLV2-11 acts on and is acted on by [catalysis, shared input] IGKC, IGKV1-12, IGKV1-16, IGKV1-17, IGKV1-33, IGKV1-39, IGKV1-5, IGKV1D-12, IGKV1D-16, IGKV2-29, IGKV2-30, IGKV2D-28, IGKV2D-30, IGKV2D-40, IGKV3-11, IGKV3-15, IGKV3-20, IGKV3D-20, IGKV4-1, IGKV5-2, IGLV, IGLV1-40, IGLV1-44, IGLV1-47, IGLV1-51, IGLV2-14, IGLV2-23, IGLV2-8, IGLV3-1, IGLV3-19, IGLV3-21, IGLV3-25, IGLV3-27, IGLV6-57, IGLV7-43, V1-11, V1-13, V1-16, V1-20, V1-3, V1-5, V1-7, V1-9, V2-11, V2-15, V2-17, V2-19, V2-8, V3-2, V3-3, V3-4, V4-1, V4-2, V4-6, V5-1, V5-4, V5-6.
- IGLV2-11 inhibits (-) and is acted on by [catalysis, inhibition, same complex] LYN.
- IGLV2-11 inhibits (-) and is acted on by [catalysis, inhibition] BLK, FYN.
- IGLV2-11 is acted on by [activation] CRP.
- IGLV2-11 is acted on by [catalysis, inhibition, same complex, shared input] SYK.
- IGLV2-11 is acted on by [catalysis] FGR, HCK, SRC, YES1.
- IGLV2-11 is functionally linked, without direction, to [same complex, same reaction, shared input] CD22, PTPN6.
- IGLV2-11 is functionally linked, without direction, to [same complex, shared input] CRK, DOCK1, ELMO1, ELMO2, FCAMR, FCER1A, FCER1G, FCGR2B, MS4A2, PIK3CA, PIK3CB, PIK3R1, PIK3R2, SERPING1.
- IGLV2-11 is functionally linked, without direction, to [same complex] AMBP, C1R, C1S, IGHA1, IGHA2, IGHE, JCHAIN.
- IGLV2-11 is functionally linked, without direction, to [shared input] ACTR2, ACTR3, ARPC1A, ARPC1B, ARPC2, ARPC3, ARPC4, ARPC5, MYH2, MYO1C.